A human gene variant entry

[Variations]
mutations; OmimVar: 190180

[Networks]
TGFB signaling (nt06507)
Efferocytosis (nt06535)

[Diseases]
Cystic fibrosis (H00218)
Camurati-Engelmann disease (H00434)
Inflammatory bowel disease, immunodeficiency, and encephalopathy (H02669)

This variant is TGFB1 mutation.
KEGG variant 7040v1, Homo sapiens
Type: Loss of function
Gene: TGFB1  transforming growth factor beta-1 proprotein preproprotein

[References]
Harradine KA and Akhurst RJ. Mutations of TGFbeta signaling molecules in human disease. Ann Med 38:403-14 (2006) doi:10.1080/07853890600919911
